Reaction: NADH (MNXM10) + acetyl-CoA (MNXM1104266) + H(+) (MNXM1) + 4,7,10-Hexadecatrienoyl Coenzyme A (MNXM744450) = CoA (MNXM727276) + (2E,6Z,9Z,12Z)-octadecatetraenoyl-CoA (MNXM744418) + NAD(+) (MNXM8) + H2O (WATER)
Mass and charge balanced.
Compounds:
- NADH (MNXM10; chebi:57945), C21H27N7O14P2, charge -2, SMILES NC(=O)C1=CN([C@@H]2O[C@H](COP(=O)([O-])OP(=O)([O-])OC[C@H]3O[C@@H](N4C=NC5=C4N=CN=C5N)[C@H](O)[C@@H]3O)[C@@H](O)[C@H]2O)C=CC1
- acetyl-CoA (MNXM1104266; chebi:57288), C23H34N7O17P3S, charge -4, SMILES CC(=O)SCCNC(=O)CCNC(=O)[C@H](O)C(C)(C)COP(=O)([O-])OP(=O)([O-])OC[C@H]1O[C@@H](N2C=NC3=C2N=CN=C3N)[C@H](O)[C@@H]1OP(=O)([O-])[O-]
- H(+) (MNXM1; mnx:PROTON), H, charge 1, SMILES [H+]
- 4,7,10-Hexadecatrienoyl Coenzyme A (MNXM744450; biggM:4hexdtricoa), C37H56N7O17P3S, charge -4, SMILES CCCCC/C=C\C/C=C\CC=CCCC(=O)SCCNC(=O)CCNC(=O)[C@H](O)C(C)(C)COP(=O)([O-])OP(=O)([O-])OC[C@H]1O[C@@H](N2C=NC3=C2N=CN=C3N)[C@H](O)[C@@H]1OP(=O)([O-])[O-]
- CoA (MNXM727276; chebi:57287), C21H32N7O16P3S, charge -4, SMILES CC(C)(COP(=O)([O-])OP(=O)([O-])OC[C@H]1O[C@@H](N2C=NC3=C2N=CN=C3N)[C@H](O)[C@@H]1OP(=O)([O-])[O-])[C@@H](O)C(=O)NCCC(=O)NCCS
- (2E,6Z,9Z,12Z)-octadecatetraenoyl-CoA (MNXM744418; chebi:233778), C39H58N7O17P3S, charge -4, SMILES CCCCC/C=C\C/C=C\C/C=C\CC/C=C/C(=O)SCCNC(=O)CCNC(=O)[C@H](O)C(C)(C)COP(=O)([O-])OP(=O)([O-])OC[C@H]1O[C@@H](N2C=NC3=C2N=CN=C3N)[C@H](O)[C@@H]1OP(=O)([O-])[O-]
- NAD(+) (MNXM8; chebi:57540), C21H26N7O14P2, charge -1, SMILES NC(=O)C1=CC=C[N+]([C@@H]2O[C@H](COP(=O)([O-])OP(=O)([O-])OC[C@H]3O[C@@H](N4C=NC5=C4N=CN=C5N)[C@H](O)[C@@H]3O)[C@@H](O)[C@H]2O)=C1
- H2O (WATER; mnx:WATER), H2O, charge 0, SMILES [H]O[H]

The same reaction in each source database:
- BiGG: Acetyl-CoA + H+ + Nicotinamide adenine dinucleotide - reduced + 4,7,10-Hexadecatrienoyl Coenzyme A = Coenzyme A + H2O H2O + Nicotinamide adenine dinucleotide + 2,6,9,12-Octadecatetraenoyl Coenzyme A

Names: Fatty Acid Beta Oxidation (C18:4->C16:3), Mitochondrial; Fatty Acid Beta Oxidation (C18:4->C16:3), Peroxisomal

Source identifiers: BiGG FAOXC184C163m, BiGG FAOXC184C163x
MetaNetX MNXR157374
